# SNX27 (sorting nexin 27)

Organism: Homo sapiens
Source: PhosphoSitePlus regulatory sites

Modified sites with a known effect (1):
- S51 phosphorylation: VRIVKSEsGYGFNVR | domain PDZ | function: receptor recycling, inhibited; molecular association, regulation; protein conformation | protein binding: PTHR (disrupted); DGKZ (disrupted); SEMA4C (disrupted) | note: inhibits endocytic trafficking | PMID 33605979

Protein type: Vesicle
UniProt: Q96L92
